acetyl-cystine-bimane (cpd15926) in ModelSEED biochemistry

formula C15H18N3O5S, charge -1, mass 352.0

BiGG acysbmn

Formed in:
- H2O + bimane conjugated mycothiol (mtb) <=> acetyl-cystine-bimane + 1D-myo-inositol 2-deoxy-D-glucopyranoside (rxn10809)
- acetyl-cystine-bimane [inside] <=> acetyl-cystine-bimane [outside] (rxn10835)